Organism: Homo sapiens
Source: DisGeNet, disease

Members (38):
1. ADORA2A, APP, CARTPT, CHRNA5, CHRNB2, CNR1, CRH, CRHR1, CRHR2, CRP, DIXDC1, DNMT1, DRD2, EOMES, FMR1, FOS, GABRA2, GLO1, GNB1, GRM8, HTR7, IFNA2, MAGI2, MDK, MECP2, MIF, NPS, NPY, NPY1R, OXT, PAM, RAI1, SERPINA1, SHANK1, SLC6A3, SLC6A4, TNF, UCN

Category: Anxiety States, Neurotic